Ma2007_HumanMetabol_woEnergy (BioModels MODEL2021729243) (part 5 of 11)

Publication: PMID 17882155

- (GlcN)1 (Ino(acyl)-P)1: symbol G00145
- (GlcN)1 (Ino(acyl)-P)1 (Man)1: symbol G00146
- (GlcN)1 (Ino(acyl)-P)1 (Man)1 (EtN)1 (P)1: symbol G00147
- (GlcN)1 (Ino(acyl)-P)1 (Man)2 (EtN)1 (P)1: symbol G00148
- (GlcN)1 (Ino(acyl)-P)1 (Man)3 (EtN)1 (P)1: symbol G00149
- (GlcN)1 (Ino(acyl)-P)1 (Man)4 (EtN)3 (P)3: symbol G00151
- (Gal)1 (Xyl)1 (Ser)1: symbol G00155
- (Gal)2 (GalNAc)1 (GlcA)1 (Xyl)1 (Ser)1: symbol G00158
- (Gal)2 (GalNAc)1 (GlcA)2 (Xyl)1 (Ser)1: symbol G00159
- (Gal)2 (GalNAc)2 (GlcA)2 (Xyl)1 (Ser)1: symbol G00160
- (Gal)2 (GlcA)2 (GlcNAc)1 (Xyl)1 (Ser)1: symbol G00163
- (Gal)2 (GlcA)2 (GlcNAc)2 (Xyl)1 (Ser)1: symbol G00164
- (Gal)2 (GalNAc)1 (Glc)1 (LFuc)1 (Neu5Ac)1 (Cer)1: symbol G00166
- (Glc)2 (GlcNAc)2 (Man)9 (Asn)1: symbol G00171
- (GlcNAc)4 (LFuc)1 (Man)3 (Asn)1: symbol G00178
- (Gal)4 (Glc)1 (GlcNAc)3 (LFuc)1 (Cer)1: symbol G04561
- (Gal)4 (Glc)1 (GlcNAc)3 (LFuc)1 (Cer)1: symbol G10511
- (GlcNAc)2 (Man)4 (PP-Dol)1: symbol G10526
- (GlcNAc)2 (Man)6 (PP-Dol)1: symbol G10595
- (GlcNAc)2 (Man)7 (PP-Dol)1: symbol G10596
- (GlcNAc)2 (Man)8 (PP-Dol)1: symbol G10597
- (Glc)1 (GlcNAc)2 (Man)9 (PP-Dol)1: symbol G10598
- (Glc)2 (GlcNAc)2 (Man)9 (PP-Dol)1: symbol G10599
- Temazepam (USP): symbol D00370
- vitamin E radical: symbol CE5020
- (5Z,13E)-11alpha-Hydroxy-9,15-dioxoprost-13-enoate: symbol C04707
- Retinyl-ester-(cellular-retinol-binding-protein): symbol C04680
- [Acetyl-CoA:carbon-dioxide ligase (ADP-forming)]: symbol C04681
- [Methylmalonyl-CoA:pyruvate carboxytransferase]: symbol C04682
- 2-[3-Carboxy-3-(methylammonio)propyl]-L-histidine: symbol C04692
- [3-Methyl-2-oxobutanoate dehydrogenase (lipoamide)]: symbol C04726
- [Propionyl-CoA:carbon-dioxide ligase (ADP-forming)]: symbol C04727
- Apo-[acetyl-CoA:carbon-dioxide ligase (ADP-forming)]: symbol C04735
- Apo-[methylmalonyl-CoA:pyruvate carboxytransferase]: symbol C04736
- Protein C-terminal S-farnesyl-L-cysteine methyl ester: symbol C04748
- Glycoprotein N-acetyl-D-glucosaminyl-phospho-D-mannose: symbol C04755
- Apo-[propionyl-CoA:carbon-dioxide ligase (ADP-forming)]: symbol C04763

Reactions
1. RE3393: 3(S),6(R)-dihydroxy-tetradec-8Z-enoate <=> 3-oxo-6(R)-hydroxy-tetradec-8-cis-enoate
2. RE3387: 3(S),8(R)-dihydroxy-6E,10Z-hexadecadienoate <=> 3-oxo-8(R)-hydroxy-hexadeca-6E,10Z-dienoate
3. RE3383: 3-oxo-10(R)-hydroxy-octadeca-6E,8E,12Z-trienoate <=> Acetyl-CoA + 8(R)-hydroxy-hexadeca-4E,6E,10Z-trienoate
4. RE3388: 3-oxo-6(R)-hydroxy-tetradec-8-cis-enoate <=> Acetyl-CoA + 4(R)-hydroxy-dodec-6Z-enoate
5. RE3384: 3-oxo-8(R)-hydroxy-hexadeca-6E,10Z-dienoate <=> Acetyl-CoA + 6(R)-hydroxy-tetradeca-4E,8Z-dienoate
6. RE3392: 6(R)-hydroxy-tetradeca-2E,4E,8Z-trienoate <=> 6(R)-hydroxy-tetradeca-2E,8Z-dienoate
7. RE3390: 6(R)-hydroxy-tetradeca-2E,8Z-dienoate <=> 3(S),6(R)-dihydroxy-tetradec-8Z-enoate
8. RE3389: 6(R)-hydroxy-tetradeca-4E,8Z-dienoate => 6(R)-hydroxy-tetradeca-2E,4E,8Z-trienoate
9. RE3391: 8(R)-hydroxy-hexadeca-2E,4E,6E,10Z-tetraenoate <=> 8(R)-hydroxy-hexadeca-2E,6E,10Z-trienoate
10. RE3386: 8(R)-hydroxy-hexadeca-2E,6E,10Z-trienoate <=> 3(S),8(R)-dihydroxy-6E,10Z-hexadecadienoate
11. RE3385: 8(R)-hydroxy-hexadeca-4E,6E,10Z-trienoate => 8(R)-hydroxy-hexadeca-2E,4E,6E,10Z-tetraenoate
12. RE3402: 3(S),6(S)-dihydroxy-tetradec-8Z-enoate <=> 3-oxo-6(S)-hydroxy-tetradec-8Z-enoate
13. RE3399: 3(S),8(S)-dihydroxy-6E,10Z-hexadecadienoate <=> 3-oxo-8(S)-hydroxy-hexadeca-6E,10Z-dienoate
14. RE3396: 3-oxo-10(S)-hydroxy-octadeca-6E,8E,12Z-trienoate <=> Acetyl-CoA + 8(S)-hydroxy-hexadeca-4E,6E-10Z-trienoate
15. RE3400: 3-oxo-6(S)-hydroxy-tetradec-8Z-enoate <=> Acetyl-CoA + 4(S)-hydroxy-dodec-6Z-enoate
16. RE3394: 3-oxo-8(S)-hydroxy-hexadeca-6E,10Z-dienoate <=> Acetyl-CoA + 6(S)-hydroxy-tetradeca-4E,8Z-dienoate
17. RE3404: 6(S)-hydroxy-tetradeca-2E,4E,8Z-trienoate <=> 6(S)-hydroxy-tetradeca-2E,8Z-dienoate
18. RE3401: 6(S)-hydroxy-tetradeca-2E,8Z-dienoate <=> 3(S),6(S)-dihydroxy-tetradec-8Z-enoate
19. RE3395: 6(S)-hydroxy-tetradeca-4E,8Z-dienoate => 6(S)-hydroxy-tetradeca-2E,4E,8Z-trienoate
20. RE3403: 8(S)-hydroxy-hexadeca-2E,4E,6E,10Z-tetraenoate <=> 8(S)-hydroxy-hexadeca-2E,6E,10Z-trienoate
21. RE3398: 8(S)-hydroxy-hexadeca-2E,6E,10Z-trienoate <=> 3(S),8(S)-dihydroxy-6E,10Z-hexadecadienoate
22. RE3397: 8(S)-hydroxy-hexadeca-4E,6E-10Z-trienoate => 8(S)-hydroxy-hexadeca-2E,4E,6E,10Z-tetraenoate
23. R00420: UDP-N-acetyl-D-glucosamine => UDP-N-acetyl-D-mannosamine
24. R00768: L-Glutamine + D-Fructose 6-phosphate => D-Glucosamine 6-phosphate
25. R01115: CMP-N-acetylneuraminate => CMP-N-glycoloylneuraminate
26. R01200: N-Acetyl-D-glucosamine => D-Glucosamine
27. R01201: N-Acetyl-D-glucosamine => N-Acetyl-D-glucosamine 6-phosphate
28. R01207: N-Acetyl-D-glucosamine <=> N-Acetyl-D-mannosamine
29. R01117: N-Acetylneuraminate => CMP-N-acetylneuraminate
30. R01804: N-Acetylneuraminate => N-Acetyl-D-mannosamine
31. R01811: N-Acetylneuraminate <=> N-Acetyl-D-mannosamine
32. R01803: N-Acetylneuraminate => N-Glycoloyl-neuraminate
33. R01204: D-Glucosamine => N-Acetyl-D-glucosamine
34. R01961: D-Glucosamine => D-Glucosamine 6-phosphate
35. R00765: D-Glucosamine 6-phosphate => D-Fructose 6-phosphate
36. R02058: D-Glucosamine 6-phosphate => N-Acetyl-D-glucosamine 6-phosphate
37. R02059: N-Acetyl-D-glucosamine 6-phosphate => D-Glucosamine 6-phosphate
38. R02086: N-Acetyl-D-glucosamine 6-phosphate <=> N-Acetyl-D-glucosamine 1-phosphate
39. R01206: Chitin <=> N-Acetyl-D-glucosamine
40. R02334: Chitin <=> N-Acetyl-D-glucosaminide
41. R02705: N-Acetyl-D-mannosamine => N-Acetyl-D-mannosamine 6-phosphate
42. R00022: Chitobiose => N-Acetyl-D-glucosamine
43. R04215: N-Glycoloyl-neuraminate => CMP-N-glycoloylneuraminate
44. R00415: N-Acetyl-D-glucosamine 1-phosphate => UDP-N-acetyl-D-glucosamine
45. RE0314: 2,3,2',3'-Tetrakis(3-hydroxytetradecanoyl)-D-glucosaminyl-1,6-beta- <=> D-Glucosamine 6-phosphate
46. RE0072: 2,3,2',3'-Tetrakis(3-hydroxytetradecanoyl)-D-glucosaminyl-1,6-beta- <=> N-Acetyl-D-glucosamine 1-phosphate
47. R04435: N-Acetylneuraminate 9-phosphate => N-Acetyl-D-mannosamine 6-phosphate
48. R02725: Androst-4-ene-3,17-dione => 11beta-Hydroxyandrost-4-ene-3,17-dione
49. R02350: Estrone => Estrone 3-sulfate
50. RE1587: Estrone => 2-Hydroxyestrone
51. RE2235: Estrone => 16alpha-Hydroxyestrone
52. R02358: Estrone => Estrone glucuronide
53. RE1582: Estrone => 4-hydroxyestrone
54. R02476: Androsterone <=> 5alpha-Androstane-3,17-dione
55. R02477: Androsterone <=> 5alpha-Androstane-3,17-dione
56. R02478: Androsterone => Androsterone glucuronide
57. RE3220: Androsterone <=> androsterone sulfate
58. R02499: Testosterone <=> Androst-5-ene-3beta,17beta-diol
59. R02500: Testosterone <=> Androst-5-ene-3beta,17beta-diol
60. R02502: Testosterone => Testosterone glucuronide
61. RE1215: Testosterone => 6beta-Hydroxytestosterone
62. RE1095: Testosterone => 2beta-hydroxytestosterone
63. RE1216: Testosterone => 11beta-hydroxytestosterone
64. R01834: 5alpha-Androstane-3,17-dione <=> Androst-4-ene-3,17-dione
65. R02352: Estradiol-17beta <=> Estrone
66. R02353: Estradiol-17beta <=> Estrone
67. RE3013: Estradiol-17beta => 2-Hydroxyestradiol-17beta
68. R03091: Estradiol-17beta => Estradiol-17beta 3-glucuronide
69. RE1632: Estradiol-17beta => 4-hydroxy-17beta-estradiol
70. R01837: 3beta-Hydroxyandrost-5-en-17-one <=> Androst-4-ene-3,17-dione
71. R01839: 3beta-Hydroxyandrost-5-en-17-one <=> Androst-4-ene-3,17-dione
72. R03405: 3beta-Hydroxyandrost-5-en-17-one => 3beta-Hydroxyandrost-5-en-17-one 3-sulfate
73. RE1133: 3beta-Hydroxyandrost-5-en-17-one => 3beta-Hydroxyandrost-5-en-17-one 3-sulfate
74. R03980: Estrone 3-sulfate => Estrone
75. R01835: 5beta-Androstane-3,17-dione <=> Androst-4-ene-3,17-dione
76. R02497: 17beta-Hydroxyandrostan-3-one <=> Testosterone
77. RE2767: 17beta-Hydroxyandrostan-3-one <=> Testosterone
78. RE3218: 17beta-Hydroxyandrostan-3-one <=> 5alpha-dihydrotestosterone sulfate
79. RE3111: Androst-5-ene-3beta,17beta-diol <=> 17beta-Hydroxyandrostan-3-one
80. R04309: 3alpha-Hydroxy-5beta-androstan-17-one <=> 5beta-Androstane-3,17-dione
81. R04310: 3alpha-Hydroxy-5beta-androstan-17-one <=> 5beta-Androstane-3,17-dione
82. R04352: 3alpha-Hydroxy-5beta-androstan-17-one => Etiocholan-3alpha-ol-17-one 3-glucuronide
83. R03404: 3beta-Hydroxyandrost-5-en-17-one 3-sulfate <=> 3beta-Hydroxyandrost-5-en-17-one
84. R04678: 16alpha-Hydroxyandrost-4-ene-3,17-dione <=> 16alpha-Hydroxydehydroepiandrosterone
85. R04680: 16alpha-Hydroxyandrost-4-ene-3,17-dione <=> 16alpha-Hydroxydehydroepiandrosterone
86. R04681: Estriol <=> 16alpha-Hydroxyestrone
87. R04682: Estriol <=> 16alpha-Hydroxyestrone
88. R04683: Estriol => 16-Glucuronide-estriol
89. R04757: 11beta-Hydroxyandrost-4-ene-3,17-dione <=> Adrenosterone
90. R04758: 11beta-Hydroxyandrost-4-ene-3,17-dione <=> Adrenosterone
91. R02498: 5beta-Dihydrotestosterone <=> Testosterone
92. RE1630: 2-Hydroxyestrone <=> 2-Methoxyestrone
93. RE1631: 2-Hydroxyestrone <=> 2-hydroxy-3-methoxyestrone
94. RE2337: 2-Hydroxyestrone <=> 2-hydroxyestrone sulfate
95. RE1696: 2-Hydroxyestrone <=> estrone-2,3-semiquinone
96. R04353: 2-Methoxyestrone => 2-Methoxyestrone 3-glucuronide
97. RE2386: 2-Hydroxyestradiol-17beta <=> 2-methoxy-17beta-estradiol
98. RE1627: 2-Hydroxyestradiol-17beta <=> 2-hydroxy-3-methoxy-17beta-estradiol
99. RE2338: 2-Hydroxyestradiol-17beta <=> 2-hydroxy-17beta-estradiol sulfate
100. RE1697: 2-Hydroxyestradiol-17beta <=> 17beta-estradiol-2,3-semiquinone
101. R04354: 2-Methoxyestradiol-17beta => 2-Methoxy-estradiol-17beta 3-glucuronide
102. RE1628: 4-hydroxy-17beta-estradiol <=> 4-methoxy-17beta-estradiol
103. RE3023: 4-hydroxy-17beta-estradiol <=> 4-hydroxy-17beta-estradiol sulfate
104. RE1698: 4-hydroxy-17beta-estradiol <=> 17beta-estradiol-3,4-semiquinone
105. RE1629: 4-hydroxyestrone <=> 4-methoxyestrone
106. RE2336: 4-hydroxyestrone <=> 4-hydroxyestrone sulfate
107. RE1695: 4-hydroxyestrone <=> estrone-3,4-semiquinone
108. RE3108: 5alpha-androstane-3alpha,17beta-diol <=> 17beta-Hydroxyandrostan-3-one
109. RE3208: 17beta-estradiol sulfate <=> Estradiol-17beta
110. RE1816: 17beta-estradiol-3,4-quinone <=> 4-hydroxy-17beta-estradiol-2-S-glutathione
111. RE1635: 17beta-estradiol-2,3-quinone <=> 2-hydroxy-17beta-estradiol-4-S-glutathione
112. RE2318: 17beta-estradiol-2,3-quinone <=> 2-hydroxy-17beta-estradiol-1-S-glutathione
113. RE1817: estrone-3,4-quinone <=> 4-hydroxyestrone-2-S-glutathione
114. RE2319: estrone-2,3-quinone <=> 2-hydroxyestrone-4-S-glutathione
115. RE1815: estrone-2,3-quinone <=> 2-hydroxyestrone-1-S-glutathione
116. RE1702: 17beta-estradiol-3,4-semiquinone => 17beta-estradiol-3,4-quinone
117. RE1701: 17beta-estradiol-2,3-semiquinone => 17beta-estradiol-2,3-quinone
118. RE1700: estrone-3,4-semiquinone => estrone-3,4-quinone
119. RE1699: estrone-2,3-semiquinone => estrone-2,3-quinone
120. RE3219: androsterone sulfate <=> Androsterone
121. R01317: Phosphatidylcholine => Arachidonate
122. R01596: Arachidonate => 12(S)-HPETE
123. R01593: Arachidonate => 15(S)-HPETE
124. R07041: Arachidonate => 20-HETE
125. R07046: Arachidonate => 19(S)-HETE
126. R07052: Arachidonate => 5,6-EET
127. RE3286: Arachidonate => 5,6-EET
128. R07051: Arachidonate => 8,9-EET
129. RE3288: Arachidonate => 8,9-EET
130. R07050: Arachidonate => 11,12-EET
131. RE3287: Arachidonate => 11,12-EET
132. R07048: Arachidonate => 14,15-EET
133. RE3289: Arachidonate => 14,15-EET
134. R07054: Arachidonate => 16(R)-HETE
135. RE3648: Arachidonate => 9(S)-HETE
136. RE3647: Arachidonate => 11-hydroxyeicosatetraenoate
137. RE3042: Arachidonate => 15(R)-Hydroxy-(5Z,8Z,11Z,13E)-eicosatetraenoate
138. RE3646: Arachidonate => 8-hydroxyeicosatetraenoate
139. RE3649: Arachidonate => 13-HETE
140. RE3650: Arachidonate => 7-HETE
141. RE3651: Arachidonate => 10-HETE
142. RE3653: Arachidonate => 18-HETE
143. RE3654: Arachidonate => 17-HETE
144. RE3041: Leukotriene A4 => 5(S),6(S)-epoxy-15(S)-hydroxy-7E,9E,11Z,13E-eicosatetraenoic acid anion
145. RE3476: 5(S)-HETE <=> 5-oxo-(6E,8Z,11Z,14Z)-eicosatetraenoic acid
146. RE3474: 5(S)-HETE => 20-hydroxy-5S-HETE
147. RE3525: 5(S)-HETE => 5,12-DiHETE
148. RE3475: 5(S)-HETE => 5,15-DiHETE
149. RE3519: (5Z,9E,14Z)-(8xi,11R,12S)-11,12-Epoxy-8-hydroxyicosa-5,9,14-trienoic <=> (5Z,9E,14Z)-(8xi,11xi,12S)-8,11,12-Trihydroxyicosa-5,9,14-trienoate
150. RE3518: (5Z,9E,14Z)-(8xi,11R,12S)-11,12-Epoxy-8-hydroxyicosa-5,9,14-trienoic => 20-OH-hepoxilin A3
151. RE3521: (5Z,9E,14Z)-(8xi,11R,12S)-11,12-Epoxy-8-hydroxyicosa-5,9,14-trienoic <=> hepoxilin A3-C
152. R07034: 5(S)-HPETE <=> 5(S)-HETE
153. RE3520: 12(S)-HPETE <=> (5Z,9E,14Z)-(8xi,11R,12S)-11,12-Epoxy-8-hydroxyicosa-5,9,14-trienoic
154. RE2257: 12(S)-HPETE <=> 12-hydroxyeicosatetraenoate
155. R07035: 15(S)-HPETE <=> 15(S)-HETE
156. R07042: 15(S)-HPETE <=> 15H-11,12-EETA
157. R07043: 15(S)-HPETE <=> 11H-14,15-EETA
158. RE3033: 15(S)-HPETE => 5(S),6(S)-epoxy-15(S)-hydroxy-7E,9E,11Z,13E-eicosatetraenoic acid anion
159. RE3036: 15(S)-HPETE <=> 14,15-DiHETE
160. RE1953: Lipoxin A4 <=> 15-oxo-lipoxin A4
161. RE2563: 2-Arachidonoylglycerol <=> Glycerol
162. R07111: 5,6-EET <=> 5,6-DHET
163. R07110: 8,9-EET <=> 8,9-DHET
164. R07109: 11,12-EET <=> 11,12-DHET
165. RE3424: 11,12-EET => 9,10-epoxy-(6Z,12Z)-octadecadienoic acid
166. R07108: 14,15-EET <=> 14,15-DHET
167. RE3427: 14,15-EET => 12,13-epoxy-(6Z,9Z)-octadecadienoic acid
168. R07044: 15H-11,12-EETA <=> 11,12,15-THETA
169. R07045: 11H-14,15-EETA <=> 11,14,15-THETA
170. RE3640: 12-hydroxyeicosatetraenoate => 11,12-dihydroxy-5(E),7(E),9(E),14(Z)-eicosatetraenoate
171. RE3513: 12-hydroxyeicosatetraenoate => 5,12-DiHETE
172. RE3522: 12-hydroxyeicosatetraenoate => 12,20-DiHETE
173. RE3644: 12-hydroxyeicosatetraenoate <=> 12-HETrE
174. RE3526: 5-oxo-(6E,8Z,11Z,14Z)-eicosatetraenoic acid => 5-oxo-12(S)-hydroxy-eicosa-6E,8Z,10E,14Z-tetraenoate
175. RE2048: 15(R)-Hydroxy-(5Z,8Z,11Z,13E)-eicosatetraenoate => 5(S),6(S)-epoxy-15(R)-hydroxyeicosatetraenoate
176. RE1952: 5(S),6(S)-epoxy-15(R)-hydroxyeicosatetraenoate <=> 15-epi-lipoxin A4
177. RE1956: 5(S),6(S)-epoxy-15(R)-hydroxyeicosatetraenoate <=> 15-epi-lipoxin B4
178. RE3040: 5(S),6(S)-epoxy-15(S)-hydroxy-7E,9E,11Z,13E-eicosatetraenoic acid anion <=> Lipoxin A4
179. RE3038: 5(S),6(S)-epoxy-15(S)-hydroxy-7E,9E,11Z,13E-eicosatetraenoic acid anion <=> Lipoxin B4
180. RE3425: 9,10-epoxy-(6Z,12Z)-octadecadienoic acid => 7,8-epoxy-(4Z,10Z)-hexadecadienoic acid
181. RE3426: 7,8-epoxy-(4Z,10Z)-hexadecadienoic acid => 5,6-epoxy-(8Z)-tetradecenoic acid
182. RE3429: 10,11-epoxy-(4Z,7Z)-hexadecadienoic acid => 8,9-epoxy-(5Z)-tetradecenoic acid
183. RE3428: 12,13-epoxy-(6Z,9Z)-octadecadienoic acid => 10,11-epoxy-(4Z,7Z)-hexadecadienoic acid
184. RE2754: noladin ether <=> Glycerol
185. RE1954: 15-oxo-lipoxin A4 <=> 13,14-dihydro-15-oxo-lipoxin A4
186. RE1955: 13,14-dihydro-15-oxo-lipoxin A4 <=> 13,14-dihydro- lipoxin A4
187. RE3514: 5,12-DiHETE => 5,12,20-TriHETE
188. RE3470: 5,12-DiHETE <=> 5-oxo-12(S)-hydroxy-eicosa-6E,8Z,10E,14Z-tetraenoate
189. RE3469: 5-oxo-12(S)-hydroxy-eicosa-6E,8Z,10E,14Z-tetraenoate <=> 5-oxo-6-trans-leukotriene B4
190. RE3044: 14,15-DiHETE => Lipoxin B4
191. RE2638: Glycine + 3alpha-Hydroxy-5beta-cholanate <=> glycolithocholate
192. RE2649: Propanoyl-CoA <=> Propanoate
193. R01461: Cholesterol => Cholesterol ester
194. R01463: Cholesterol => 7alpha-Hydroxycholesterol
195. RE2637: Taurine + 3alpha-Hydroxy-5beta-cholanate <=> Taurolithocholate
196. RE1845: Taurine + Chenodeoxycholoyl-CoA <=> Taurochenodeoxycholate
197. RE1846: Taurine + deoxycholoyl-CoA <=> Taurodeoxycholate
198. R02794: 3alpha,7alpha,12alpha-Trihydroxy-5beta-cholanate => Choloyl-CoA
199. RE2112: 3alpha,7alpha,12alpha-Trihydroxy-5beta-cholanate => 3alpha,12alpha-Dihydroxy-5beta-cholanate
200. R03718: Choloyl-CoA + Glycine => Glycocholate
201. R03720: Choloyl-CoA + Taurine => Taurocholate
202. RE1834: Choloyl-CoA <=> 3alpha,7alpha,12alpha-Trihydroxy-5beta-cholanate
203. R03719: Choloyl-CoA <=> 3alpha,7alpha,12alpha-Trihydroxy-5beta-24-oxocholestanoyl-CoA
204. R03974: Chenodeoxycholate => Chenodeoxycholoyl-CoA
205. R01462: Cholesterol ester => Cholesterol
206. RE1796: 7alpha-Hydroxycholesterol <=> 7alpha-Hydroxycholest-4-en-3-one
207. RE2636: 3alpha-Hydroxy-5beta-cholanate => 3alpha,12alpha-Dihydroxy-5beta-cholanate
208. RE1852: 3alpha-Hydroxy-5beta-cholanate <=> sulfolithocholate
209. RE2635: 3alpha,12alpha-Dihydroxy-5beta-cholanate <=> deoxycholoyl-CoA
210. R04507: 3alpha,7alpha-Dihydroxy-5beta-cholestanate => 3alpha,7alpha-Dihydroxy-5beta-cholestanoyl-CoA
211. RE1836: 3alpha,7alpha-Dihydroxy-5beta-cholestanoyl-CoA <=> Propanoyl-CoA + Chenodeoxycholoyl-CoA
212. R04580: 3alpha,7alpha,12alpha-Trihydroxy-5beta-cholestanoate => 3alpha,7alpha,12alpha-Trihydroxy-5beta-cholestanoyl-CoA
213. RE3346: 3alpha,7alpha,12alpha-Trihydroxy-5beta-cholestanoate <=> 3alpha,7alpha,12alpha-trihydroxy-5beta-cholestan-27-al
214. RE1814: 3alpha,7alpha,12alpha-Trihydroxy-5beta-cholestanoyl-CoA => 3alpha,7alpha,12alpha-Trihydroxy-5beta-cholest-24-enoyl-CoA
215. RE1835: Chenodeoxycholoyl-CoA <=> Chenodeoxycholate
216. R04546: Chenodeoxycholoyl-CoA <=> 3alpha,7alpha-Dihydroxy-5beta-cholestanoyl-CoA
217. R04805: 3alpha,7alpha,26-Trihydroxy-5beta-cholestane <=> 3alpha,7alpha-Dihydroxy-5beta-cholestan-26-al
218. R04506: 3alpha,7alpha-Dihydroxy-5beta-cholestan-26-al <=> 3alpha,7alpha-Dihydroxy-5beta-cholestanate
219. RE1832: 3alpha,7alpha,12alpha,24-Tetrahydroxy-5beta-cholestanoyl-CoA <=> 3alpha,7alpha,12alpha-Trihydroxy-5beta-24-oxocholestanoyl-CoA
220. R04817: 7alpha-Hydroxy-5beta-cholestan-3-one <=> 7alpha-Hydroxycholest-4-en-3-one
221. R04806: 3alpha,7alpha-Dihydroxy-5beta-cholestane => 3alpha,7alpha,26-Trihydroxy-5beta-cholestane
222. R04818: 3alpha,7alpha-Dihydroxy-5beta-cholestane <=> 7alpha-Hydroxy-5beta-cholestan-3-one
223. R04819: 3alpha,7alpha-Dihydroxy-5beta-cholestane <=> 7alpha-Hydroxy-5beta-cholestan-3-one
224. RE1810: 3alpha,7alpha-Dihydroxy-5beta-cholestane <=> 7alpha-Hydroxycholest-4-en-3-one
225. RE1826: 3alpha,7alpha-Dihydroxy-5beta-cholestane => 5beta-cholestane-3alpha,7alpha,27-triol
226. R04823: 7alpha,12alpha-Dihydroxy-5beta-cholestan-3-one <=> 7alpha,12alpha-Dihydroxycholest-4-en-3-one
227. R04807: 3alpha,7alpha,12alpha-Trihydroxy-5beta-cholestane => 3alpha,7alpha,12alpha,26-Tetrahydroxy-5beta-cholestane
228. R04824: 3alpha,7alpha,12alpha-Trihydroxy-5beta-cholestane <=> 7alpha,12alpha-Dihydroxy-5beta-cholestan-3-one
229. R04825: 3alpha,7alpha,12alpha-Trihydroxy-5beta-cholestane <=> 7alpha,12alpha-Dihydroxy-5beta-cholestan-3-one
230. RE1805: 3alpha,7alpha,12alpha-Trihydroxy-5beta-cholestane => 5beta-cholestane-3alpha,7alpha,12alpha,27-tetraol
231. RE1806: 3alpha,7alpha,12alpha-Trihydroxy-5beta-cholestane => 5beta-cholestane-3alpha,7alpha,12alpha,25-tetrol
232. RE1798: 7alpha-Hydroxycholest-4-en-3-one => 7alpha,12alpha-Dihydroxycholest-4-en-3-one
233. R04827: 7alpha,12alpha-Dihydroxycholest-4-en-3-one <=> 7alpha,12alpha-Dihydroxy-5alpha-cholestan-3-one
234. RE1831: 3alpha,7alpha,12alpha-Trihydroxy-5beta-cholest-24-enoyl-CoA <=> 3alpha,7alpha,12alpha,24-Tetrahydroxy-5beta-cholestanoyl-CoA
235. R04811: Chenodeoxyglycocholoyl-CoA <=> 3alpha,7alpha-Dihydroxy-5beta-24-oxocholestanoyl-CoA
236. R04828: Chenodeoxyglycocholoyl-CoA => Chenodeoxyglycocholate
237. RE2814: 27-Hydroxycholesterol <=> 7alpha-Hydroxycholest-4-en-3-one
238. RE1827: 27-Hydroxycholesterol <=> 3beta-hydroxy-5-cholestenal
239. RE1803: 27-Hydroxycholesterol => 7alpha,27-dihydroxycholesterol
240. RE2625: 5beta-cholestane-3alpha,7alpha,12alpha,27-tetraol <=> 3alpha,7alpha,12alpha-trihydroxy-5beta-cholestan-27-al
241. RE3251: 5beta-cholestane-3alpha,7alpha,12alpha,27-tetraol => 5beta-cholestane-3alpha,7alpha,12alpha,27,27-pentaol
242. RE1804: 5beta-cholestane-3alpha,7alpha,27-triol <=> 3alpha,7alpha-dihydroxy-5beta-cholestan-27-al
243. RE1808: 5beta-cholestane-3alpha,7alpha,12alpha,25-tetrol => 5beta-cholestane-3alpha,7alpha,12alpha,24S,25-pentol
244. RE1809: 5beta-cholestane-3alpha,7alpha,12alpha,25-tetrol => 5beta-cholestane-3alpha,7alpha,12alpha,23,25-pentol
245. RE1812: 5beta-cholestane-3alpha,7alpha,12alpha,25-tetrol => 5beta-cholestane-3alpha,7alpha,12alpha,25,27-pentol
246. RE1811: 5beta-cholestane-3alpha,7alpha,12alpha,25-tetrol => 5beta-cholestane-3alpha,7alpha,12alpha,24R,25-pentol
247. RE2633: 5beta-cholestane-3alpha,7alpha,12alpha,24S,25-pentol <=> 3alpha,7alpha,12alpha,25-tetrahydroxy-5beta-cholestane-24-one
248. RE1828: 3beta-hydroxy-5-cholestene-27-oate => 3beta,7alpha-dihydroxy-5-cholestenoate
249. RE1830: 3beta-hydroxy-5-cholestenal <=> 3beta-hydroxy-5-cholestene-27-oate
250. RE3508: 3beta-hydroxy-5-cholestenal <=> 3beta-hydroxy-5-cholestene-27-oate
251. RE1829: 3beta,7alpha-dihydroxy-5-cholestenoate <=> 7alpha-hydroxy-3-oxo-4-cholestenoic acid anion
252. RE2626: 3alpha,7alpha,12alpha-trihydroxy-5beta-cholestan-27-al <=> 3alpha,7alpha,12alpha-Trihydroxy-5beta-cholestanoate
253. RE3252: 5beta-cholestane-3alpha,7alpha,12alpha,27,27-pentaol <=> 3alpha,7alpha,12alpha-trihydroxy-5beta-cholestan-27-al
254. RE1807: 3alpha,7alpha-dihydroxy-5beta-cholestan-27-al <=> 3alpha,7alpha-Dihydroxy-5beta-cholestanate
255. RE2632: 7alpha,27-dihydroxycholesterol => 3beta,7alpha-dihydroxy-5-cholestenoate
256. RE1851: glycolithocholate <=> sulfolithocholyglycine
257. R00424: GTP <=> 2-Amino-4-hydroxy-6-(erythro-1,2,3-trihydroxypropyl)dihydropteridine + Formate
258. R00428: GTP => Formamidopyrimidine nucleoside triphosphate
259. RE2650: L-Phenylalanine + Tetrahydrobiopterin => L-Tyrosine + tetrahydrobiopterin-4a-carbinolamine
260. R01793: Dihydrobiopterin <=> Tetrahydrobiopterin
261. R01794: Dihydrobiopterin <=> Tetrahydrobiopterin
262. R01813: Tetrahydrobiopterin <=> 6-Lactoyl-5,6,7,8-tetrahydropterin
263. RE3063: 6-Pyruvoyltetrahydropterin <=> Tetrahydrobiopterin
264. R04285: 6-Lactoyl-5,6,7,8-tetrahydropterin <=> 6-Pyruvoyltetrahydropterin
265. R04286: 2-Amino-4-hydroxy-6-(erythro-1,2,3-trihydroxypropyl)dihydropteridine => 6-Pyruvoyltetrahydropterin + Triphosphate
266. R04620: 2-Amino-4-hydroxy-6-(erythro-1,2,3-trihydroxypropyl)dihydropteridine => 2-Amino-4-hydroxy-6-(D-erythro-1,2,3-trihydroxypropyl)-7,8-
267. R04639: 2-Amino-4-hydroxy-6-(erythro-1,2,3-trihydroxypropyl)dihydropteridine <=> 2,5-Diamino-6-(5'-triphosphoryl-3',4'-trihydroxy-2'-oxopentyl)-
268. R05046: Formamidopyrimidine nucleoside triphosphate => 2,5-Diaminopyrimidine nucleoside triphosphate
269. R05048: 2,5-Diaminopyrimidine nucleoside triphosphate => 2,5-Diamino-6-(5'-triphosphoryl-3',4'-trihydroxy-2'-oxopentyl)-
270. RE0830: tetrahydrobiopterin-4a-carbinolamine <=> quinonoid dihydrobiopterin
271. RE1709: tetrahydrobiopterin-4a-carbinolamine <=> O2'-4a-cyclic-tetrahydrobiopterin
272. RE2654: tetrahydrobiopterin-4a-carbinolamine <=> 5,6-dihydro-7-biopterin
273. RE2652: quinonoid dihydrobiopterin <=> Dihydrobiopterin
274. RE1708: quinonoid dihydrobiopterin <=> Tetrahydrobiopterin
275. RE2660: O2'-4a-cyclic-tetrahydrobiopterin <=> quinonoid dihydrobiopterin
276. R00238: Acetyl-CoA <=> Acetoacetyl-CoA
277. R04673: 2-Oxobutanoate + 2-(alpha-Hydroxyethyl)thiamine diphosphate => (S)-2-Aceto-2-hydroxybutanoate
278. R01171: Butanoyl-CoA <=> Crotonoyl-CoA
279. R01175: Butanoyl-CoA => Crotonoyl-CoA
280. R00410: Acetoacetate <=> Succinate
281. R01357: Acetoacetate => Acetoacetyl-CoA
282. R01176: Butanoic acid => Butanoyl-CoA
283. R01978: (S)-3-Hydroxy-3-methylglutaryl-CoA => Acetyl-CoA + Acetoacetyl-CoA
284. R05595: Crotonoyl-CoA <=> 3-Hydroxybutanoyl-CoA
285. R01361: (R)-3-Hydroxybutanoate <=> Acetoacetate
286. R01975: (S)-3-Hydroxybutanoyl-CoA <=> Acetoacetyl-CoA
287. R03026: (S)-3-Hydroxybutanoyl-CoA <=> Crotonoyl-CoA
288. R04029: N6-Acetyl-L-lysine <=> 6-Acetamido-2-oxohexanoate
289. R02276: 5-Acetamidopentanoate => 5-Aminopentanoate
290. R03027: (R)-3-Hydroxybutanoyl-CoA <=> Crotonoyl-CoA
291. R01000: 2-Hydroxybutanoic acid <=> 2-Oxobutanoate
292. R04672: (S)-2-Acetolactate <=> 2-(alpha-Hydroxyethyl)thiamine diphosphate
293. R05119: 3-Butyn-1-al <=> 3-Butynoate
294. R02724: Cholesterol => Pregnenolone
295. R01454: Cholesterol => 20alpha-Hydroxycholesterol
296. R02723: Cholesterol => 22beta-Hydroxycholesterol
297. RE1585: Cholesterol => 22beta-Hydroxycholesterol
298. R02211: Progesterone => 17alpha-Hydroxyprogesterone
299. R02213: Progesterone => 11-Deoxycorticosterone
300. RE2773: Progesterone => 11-Deoxycorticosterone
301. RE2770: Progesterone => 16alpha-Hydroxyprogesterone
302. R02219: Progesterone <=> 5beta-Pregnane-3,20-dione
303. R02218: Progesterone => 11beta-Hydroxyprogesterone
304. RE2771: Progesterone => 6beta-hydroxyprogesterone
305. RE2772: Progesterone => 2beta-hydroxyprogesterone
306. RE2766: Testosterone <=> Androst-4-ene-3,17-dione
307. RE2756: Testosterone => Estradiol-17beta
308. R02834: Cortisol <=> Cortisone
309. R02836: Cortisol <=> Cortisone
310. RE2768: Cortisol => 11beta-Hydroxyandrost-4-ene-3,17-dione
311. R02840: Cortisol <=> 11beta,17alpha,21-Trihydroxypregnenolone
312. R02842: Cortisol <=> 11beta,17alpha,21-Trihydroxypregnenolone
313. RE2763: Cortisol => 18-Hydroxycortisol
314. RE2765: 18-Hydroxycorticosterone => Aldosterone
315. RE1096: 17alpha-Hydroxyprogesterone => Androst-4-ene-3,17-dione
316. R03326: 17alpha-Hydroxyprogesterone => 11-Deoxycortisol
317. R03329: 17alpha-Hydroxyprogesterone => 21-Deoxycortisol
318. R02216: Pregnenolone <=> Progesterone
319. R02217: Pregnenolone <=> Progesterone
320. R03783: Pregnenolone => 17alpha-Hydroxypregnenolone
321. R03784: Pregnenolone => 21-Hydroxypregnenolone
322. R03262: Corticosterone => 18-Hydroxycorticosterone
323. R03847: Corticosterone <=> 11-Dehydrocorticosterone
324. R03848: Corticosterone <=> 11-Dehydrocorticosterone
325. R03851: 11-Deoxycorticosterone => Corticosterone
326. RE3254: 11-Deoxycorticosterone => 19-Hydroxydeoxycorticosterone
327. R02207: 20alpha-Hydroxy-4-pregnen-3-one <=> Progesterone
328. R02209: 20alpha-Hydroxy-4-pregnen-3-one <=> Progesterone
329. R03324: 17alpha,20alpha-Dihydroxypregn-4-en-3-one <=> 17alpha-Hydroxyprogesterone
330. R03325: 17alpha,20alpha-Dihydroxypregn-4-en-3-one <=> 17alpha-Hydroxyprogesterone
331. R03327: 17alpha-Hydroxypregnenolone <=> 17alpha-Hydroxyprogesterone
332. R03328: 17alpha-Hydroxypregnenolone <=> 17alpha-Hydroxyprogesterone
333. RE1134: 17alpha-Hydroxypregnenolone => 3beta-Hydroxyandrost-5-en-17-one
334. R04675: 17alpha-Hydroxypregnenolone => 17alpha,21-Dihydroxypregnenolone
335. RE1090: 17alpha-Hydroxypregnenolone <=> 17alpha-hydroxypregnenolone sulfate
336. R02893: 17alpha,21-Dihydroxy-5beta-pregnane-3,11,20-trione <=> Cortisone
337. R04830: 17alpha,21-Dihydroxy-5beta-pregnane-3,11,20-trione <=> Urocortisone
338. R04829: Urocortisone <=> 17alpha,21-Dihydroxy-5beta-pregnane-3,11,20-trione
339. R02841: 11beta,17alpha,21-Trihydroxy-5beta-pregnane-3,20-dione <=> Cortisol
340. R04832: Urocortisol <=> 11beta,17alpha,21-Trihydroxy-5beta-pregnane-3,20-dione
341. R04833: Urocortisol <=> 11beta,17alpha,21-Trihydroxy-5beta-pregnane-3,20-dione
342. R03713: 11beta,21-Dihydroxy-3,20-oxo-5beta-pregnan-18-al <=> Aldosterone
343. R03714: 11beta,21-Dihydroxy-3,20-oxo-5beta-pregnan-18-al <=> Aldosterone
344. R04835: 3alpha,11beta,21-Trihydroxy-20-oxo-5beta-pregnan-18-al <=> 11beta,21-Dihydroxy-3,20-oxo-5beta-pregnan-18-al
345. R04836: 3alpha,11beta,21-Trihydroxy-20-oxo-5beta-pregnan-18-al <=> 11beta,21-Dihydroxy-3,20-oxo-5beta-pregnan-18-al
346. R03850: 11beta,21-Dihydroxy-5beta-pregnane-3,20-dione <=> Corticosterone
347. R04837: Tetrahydrocorticosterone <=> 11beta,21-Dihydroxy-5beta-pregnane-3,20-dione
348. R04838: Tetrahydrocorticosterone <=> 11beta,21-Dihydroxy-5beta-pregnane-3,20-dione
349. R04839: Tetrahydrocorticosterone <=> 3alpha,21-Dihydroxy-5beta-pregnane-11,20-dione
350. R04840: Tetrahydrocorticosterone <=> 3alpha,21-Dihydroxy-5beta-pregnane-11,20-dione
351. R04841: 21-Hydroxy-5beta-pregnane-3,11,20-trione <=> 11-Dehydrocorticosterone
352. R04842: 3alpha,21-Dihydroxy-5beta-pregnane-11,20-dione <=> 21-Hydroxy-5beta-pregnane-3,11,20-trione
353. R04843: 3alpha,21-Dihydroxy-5beta-pregnane-11,20-dione <=> 21-Hydroxy-5beta-pregnane-3,11,20-trione
354. R02215: 5beta-Pregnane-3,20-dione <=> Progesterone
355. R04845: 3alpha-Hydroxy-5beta-pregnane-20-one <=> 5beta-Pregnane-3,20-dione
356. R04846: 3alpha-Hydroxy-5beta-pregnane-20-one <=> 5beta-Pregnane-3,20-dione
357. R04163: 21-Hydroxypregnenolone <=> 11-Deoxycorticosterone
358. R04164: 21-Hydroxypregnenolone <=> 11-Deoxycorticosterone
359. R04850: 17alpha,21-Dihydroxypregnenolone => 11beta,17alpha,21-Trihydroxypregnenolone
360. R02843: 11-Deoxycortisol => Cortisol
361. R04849: 11-Deoxycortisol <=> 17alpha,21-Dihydroxypregnenolone
362. R04851: 11-Deoxycortisol <=> 17alpha,21-Dihydroxypregnenolone
363. R02838: 21-Deoxycortisol => Cortisol
364. R04852: 21-Deoxycortisol => 11beta-Hydroxyprogesterone